Pathway figure: Overview of the most important steps in the scopolamine biosynthetic pathway
Paper: Application of Metabolic Engineering to the Production of Scopolamine. Javier Palazón, et al. Molecules. 2008 Aug;13(8):1722-1742. PMC6245363, F3

Caption: Overview of the most important steps in the scopolamine biosynthetic pathway. The enzymes overexpressed in scopolamine-producing hairy root cultures are in red.
